Fatty acid biosynthesis in Prochlorococcus marinus (strain MIT 9211)

Class: Lipid metabolism

Member: Acyl carrier protein, gene acpP (P9211_17331), UniProt A9BD51
  Location: Cytoplasm
  Function: Carrier of the growing fatty acid chain in fatty acid biosynthesis.
  Evidence for the pathway: by sequence model
